EC 1.7.1.1: nitrate reductase (NADH) (BRENDA) (part 4 of 7)

Inhibitors (-):
- An inhibitory effect of Mg-ATP is cancelled in the presence of staurosporine (the protein kinase inhibitor) and completely reversed after addition of EDTA as well as AMP; Cucumis sativus [Reda 2006]
- increasing level of salinity causes decrease in enzyme activity; Brassica juncea [Nathawat 2005]
- inhibition by monospecific anti-nitrate reductase rabbit serum; Cucurbita maxima [Redinbaugh 1983]
- inhibitor from primary and regenerated roots of nitrate-grown seedlings, main site of action is NADH:cytochrome c reductase component of the nitrate reductase, NADH protects; Oryza sativa [Leong 1980]
- maize root inactivating enzyme inactivates NADH:cytochrome c reductase at a greater rate than FADH2:nitrate reductase; Zea mays [Wallace 1975]
- maize root inactivating enzyme inactivates pea leaf nitrate reductase; Pisum arvense [Wallace 1975]
- nitrate reductase inhibitor from root extract of rice seedlings. Inactivation proceeds in two steps: the inhibitor first binds with nitrate reductase to cause a reduction in both NADH:nitrate reductase and reduced benzyl viologen:nitrate reductase activity. In the second phase, there is a complete inactivation of NADH:nitrate reductase after about 20 min. Reduced benzyl viologen:nitrate reductase activity is not affected by the second phase of inactivation; Oryza sativa [Leong 1982]
- no enzyme inhibition by diphenyleneiodonium, i.e. DPI, a NADPH oxidase inhibitor, and poor inhibition by L-NG-monomethyl arginine citrate (L-NMMA), a NOS inhibitor. But nitrate reductase activity is sensitive to a decrease or increase of NO levels when NO scavenger 2-(4-carboxyphenyl)-4,4,5,5-tetramethylimidazoline-1-oxyl-3-oxide and NO donor sodium nitroprusside are added; Agarophyton chilense [Chow 2013]
- not inhibitory: ammonium, glutamine; Ogataea angusta [Navarro 2003]
- plant nitrate reductase-dependent mARC activity, NOFNiR, can catalyze NO production from nitrite in the presence of millimolar concentrations of nitrate, which strongly inhibits the NO producing nitrite reductase activity of the nitrate reductase; Chlamydomonas reinhardtii [Llamas 2017]
- purification of a NADH-nitrate reductase inhibitor from young leaves of Glycine max, that causes a reversible inhibition; Glycine max [Jolly 1978]
- roots of seedlings from Oryza sativa contain a substance which inhibits the activity of nitrate reductase when NADH or FMNH2 is used as electron donor; Oryza sativa [Kadam 1974]
- the 14-3-3A protein and the 14-3-3C protein are functionally not capable to inhibit nitrate reductase; Hordeum vulgare [Sinnige 2005]
- the enzyme is insensitive to oxygen; Mycobacterium tuberculosis [Sohaskey 2005]
- 14-3-3 protein BMH1 (0.0018 mM, reduces activity to less than 20%, at pH 6.0); Nicotiana tabacum [Provan 2006]
- 14-3-3 protein isoform chi (noncompetitive inhibition with a preferential binding to the substrate-bound state of the enzyme); Arabidopsis thaliana [Lambeck 2010]
- 14-3-3 protein isoform epsilon (noncompetitive inhibition with a preferential binding to the substrate-bound state of the enzyme); Arabidopsis thaliana [Lambeck 2010]
- 14-3-3 protein isoform kappa (noncompetitive inhibition with a preferential binding to the substrate-bound state of the enzyme); Arabidopsis thaliana [Lambeck 2010]
- 14-3-3 protein isoform lambda (noncompetitive inhibition with a preferential binding to the substrate-bound state of the enzyme); Arabidopsis thaliana [Lambeck 2010]
- 14-3-3 protein isoform ni (noncompetitive inhibition with a preferential binding to the substrate-bound state of the enzyme); Arabidopsis thaliana [Lambeck 2010]
- 14-3-3 protein isoform omega (noncompetitive inhibition with a preferential binding to the substrate-bound state of the enzyme); Arabidopsis thaliana [Lambeck 2010]
- 14-3-3 protein isoform phi (noncompetitive inhibition with a preferential binding to the substrate-bound state of the enzyme); Arabidopsis thaliana [Lambeck 2010]
- 14-3-3 protein isoform theta (noncompetitive inhibition with a preferential binding to the substrate-bound state of the enzyme); Arabidopsis thaliana [Lambeck 2010]
- 14-3-3B protein; Hordeum vulgare [Sinnige 2005]
- 2,5-dibromo-3-methyl-6-isopropyl-p-benzoquinone (a photosynthetic electron flux inhibitor of photosystem I, causes 61% inhibition at 0.008 mM); Agarophyton chilense [Chow 2013]
- 2-(4'-maleimidylanilino)naphthalene-6-sulfonic acid; Chlorella sp., Spinacia oleracea [Trimboli 1996]
- 2-(4-carboxyphenyl)-4,4,5,5-tetramethylimidazoline-1-oxyl-3-oxide (a NO scavenger); Agarophyton chilense [Chow 2013]
- 3-(3,4-dichlorophenyl)-1,1-dimethylurea (a photosynthetic electron flux inhibitor of photosystem II, causes 51% inhibition at 0.001 mM); Agarophyton chilense [Chow 2013]
- 3-(3,4-dichlorophenyl)-1,1-dimethylurea (inhibits the post-translational light activation of nitrate reducate); Selaginella kraussiana [Nemie-Feyissa 2013]
- adenine (inhibition of the recombinant FAD domain); Spinacia oleracea [Quinn 1996]
- adenosine (inhibition of the recombinant FAD domain); Spinacia oleracea [Quinn 1996]
- adenosine 5'-diphosphoribose (dead-end inhibition); Chlorella vulgaris [Howard 1981]
- adenosine 5'-diphosphoribose (inhibition of the recombinant FAD domain); Spinacia oleracea [Quinn 1996]
- ADP (competitive with ADP); Hordeum vulgare [Oji 1985]
- ADP (inhibition of the recombinant FAD domain); Spinacia oleracea [Quinn 1996]
- Aminooxyacetate; Spinacia oleracea [Jawali 1984]
- AMP (inhibition of the recombinant FAD domain); Spinacia oleracea [Quinn 1996]
- ATP (at low pH, the presence of ATP alone in the incubation medium is sufficient to inactivate nitrate reductase); Cucumis sativus [Reda 2006]
- azide (1 mM sodium azide, 90% inhibition of nitrate reduction; sodium azide); Cucurbita pepo [Smarrelli 1979]
- azide (inhibition of full and nitrate-reducing partial activities); Neopyropia yezoensis [Nakamura 1993]
- azide (sodium azide); Thalassiosira pseudonana, Glycine max [Smarrelli 1980, Jolly 1976]
- Bromophenol blue (noncompetitive versus NADH); Cucurbita sp. [Campbell 1986]
- Ca2+ (5 mM, 90% inhibition of the low activity form, no activity of high activity form, inhibition is prevented by low concentrations of thiol compounds); Cucurbita maxima [Lim 2001]
- Carbamoyl phosphate (competitive); Hordeum vulgare [Oji 1985]
- Cd2+ (0.002 mM, 40% inhibition, 10 mM EDTA protects up to 0.1 mM metal concentration); Aspergillus niger [Aiken 2003]
- Cl- (alters the observed Mo(V) lineshape, mixed-type inhibitor, decreases both NADH:nitrate reductase and reduced methyl viologen:nitrate reductase activities); Spinacia oleracea [Barber 1989]
- Co2+ (1 mM, strong inhibition); Hordeum vulgare [Oji 1985]
- Cr (after 24 h activity is reduced by 17.31%, 30.72% and 45% at 1 mM, 10 mM and 100 mM of Cr, respectively); Polytrichum commune [Panda 2005]
- Cr3+ (0.002 mM, 20% inhibition, 10 mM nitrilotriacetic acid does not protect); Aspergillus niger [Aiken 2003]
- Cr6+ (0.001 mM, 62% inhibition, 10 mM nitrilotriacetic acid does not protect); Aspergillus niger [Aiken 2003]
- Cu (after 24 h activity is reduced by 21.5%, 36% and 46% at 1 mM, 10 mM and 100 mM of Cu, respectively); Polytrichum commune [Panda 2005]
- Cu2+ (0.001 mM, 76% inhibition, 10 mM EDTA protects up to 0.1 mM metal concentration); Aspergillus niger [Aiken 2003]
- Cu2+ (1 mM, strong inhibition); Hordeum vulgare [Oji 1985]
- Cu2+ (potent inhibitor, inhibition can be abolished by prior chelation of the metal by EDTA); Cucurbita maxima [Smarrelli 1983]
- Cyanate; Chlorella sp. [Solomonson 1972]
- cyanide; Cucurbita pepo, Zea mays [Campbell 1978]
- cyanide (inactivation by simultaneous presence of NADH and low concentrations of cyanide, reactivation by incubation with ferricyanide or by a short exposure to light in the presence of FAD); Zea mays [Echevarria 1984]
- cyanide (inhibition of full and nitrate-reducing partial activities); Neopyropia yezoensis [Nakamura 1993]
- cyanide (mechanism of reactivation of cyanide-inactivated nitrate reductase by flavins in light); Spinacia oleracea [Jawali 1983]
- cyanide (potent inhibitor); Glyceria maxima, Phragmites australis [Munzarova 2006]
- cyanide (reactivation by incubation with oxidant systems after inactivation by treatment with NADH and cyanide); Spinacia oleracea [Maldonado 1982]
- cyanide (sodium azide); Glycine max [Jolly 1976]
- dicoumarol (competitive towards NADH); Cucurbita pepo [Smarrelli 1979]
- dithiothreitol (rate of inactivation is increased by NAD+, but not by NADP+); Spinacia oleracea [Palacian 1974]
- Fe2+ (potent inhibitor, inhibition can be abolished by prior chelation of the metal by EDTA); Cucurbita maxima [Smarrelli 1983]
- Fe3+ (less potent inhibitor, effect cannot reversed by EDTA); Cucurbita maxima [Smarrelli 1983]
- ferricyanide (inhibition of the recombinant FAD domain); Spinacia oleracea [Quinn 1996]
- ferrocytochrome c (inactivation in a biphasic reaction, immune to inactivation during turnover with nitrate); Spinacia oleracea [Maldonado 1978]
- glutamine (1 mM, decrease of activity); Hordeum vulgare [Fan 2006]
- hydroxylamine; Chlorella sp. [Solomonson 1972]
- hydroxylamine (NO3-, cyanate, carbamoyl phosphate and azide protect from inactivation. Photoreactivation in presence of flavins, early inhibition appears to be competitive versus NO3-); Ankistrodesmus braunii [Balanidin 1986]
- hydroxylamine (interacts with reduced cytochrome b557 during catalysis of the enzyme); Spinacia oleracea [Jawali 1984]
- KCN (0.1 mM, complete inhibition); Emiliania huxleyi [Iwamoto 2003]
- menadione (inhibits nitrate reductase); Cucurbita pepo [Smarrelli 1979]
- methyl methanethiosulfonate; Chlorella sp. [Trimboli 1996]
- methyl methanethiosulfonate (inactivation is concentration independent); Spinacia oleracea [Trimboli 1996]
- Mg2+ (5 mM MgCl2 decreases enzyme activity at pH 7.5, this effect is completely reversed by the addition of EDTA into samples returning the enzyme's activity to its initial level); Cucumis sativus [Reda 2006]
- Mg2+ (5 mM, 70% inhibition of the low activity form, no inhibition of high activity form, inhibition is prevented by low concentrations of thiol compounds); Cucurbita maxima [Lim 2001]
- Mg2+ (native protein, highly sensitive to Mg2+, recombinant protein, not sensitive. Recombinant protein plus enzyme-free leaf extract of Ricinus communis shows restored high sensitivity to Mg2+, but remains unresponsive to ATP); Ricinus communis [Tsai 2003]
- Mg2+ (no inhibition); Skeletonema costatum [Gao 1993]
- MgCl2 (0.1-5 mM, strong, both cytosolic and membrane-bound isozyme); Solanum lycopersicum [Lo Piero 2003]
- MgCl2 (10 mM, 75% decrease of activity); Hordeum vulgare [Fan 2006]
- Mn2+ (1 mM, 27% inhibition); Hordeum vulgare [Oji 1985]
- Mn2+ (less potent inhibitor, effect cannot be reversed by EDTA); Cucurbita maxima [Smarrelli 1983]
- MoO42- (1 mM, strong inhibition); Hordeum vulgare [Oji 1985]
- mutant G216S of 14-3-3A protein; Hordeum vulgare [Sinnige 2005]
- N-ethylmaleimide (1 mM, complete inhibition); Emiliania huxleyi [Iwamoto 2003]
- NaCl (100 mM); Solanum lycopersicum [Debouba 2006]
- NaCl (100 mM NaCl reduces enzyme activity in leaves from plants grown on 10 mM nitrate and in roots from plants grown on 0.1 mM nitrate to about 50%); Triticum turgidum subsp. durum [Carillo 2005]
- NaCl (uncompetitive for nitrate and NADH); Suaeda maritima [Billard 1982]
- NAD+; Spinacia oleracea [De La Rosa 1981, Trimboli 1996]
- NAD+ (competitive towards NADH); Cucurbita pepo, Zea mays [Campbell 1978]
- NAD+ (inactivation in presence of thiol compounds is enhanced by cyanide ions and can be reversed by ferricyanide); Triticum aestivum [Aryan 1984]
- NAD+ (inhibition of the recombinant FAD domain); Spinacia oleracea [Quinn 1996]
- NAD+ (product inhibition); Chlorella vulgaris [Howard 1981]
- NADH (0.01 mM NADH, in absence of nitrate, 50% loss of activity after 30 min, 0.05 mM nitrate prevents inactivation, 0.001 mM cyanide enhances degree of inactivation. Rapid reactivation after treatment with 0.3 mM ferricyanide or exposure to light, 230 mWatt per cm2, plus 0.02 mM flavin adenine dinucleotide); Triticum aestivum [Aryan 1983]
- NADH (conversion of the enzyme to a reduced inactive form, by preincubation with NADH, in absence of nitrate, occurs in presence of either dithiothreitol and/or FAD but not with cysteine. Pretreatment with NADH alone does not inactivate, a nucleophilic agent, i.e. cyanide or superoxide is necessary to inhibit electron transfer by the enzyme to nitrate); Triticum aestivum [Aryan 1985]
- NADH (inactivation in a biphasic reaction, immune to inactivation during turnover with nitrate); Spinacia oleracea [Maldonado 1978]
- NADH (nitrate protects); Spinacia oleracea [Palacian 1974]
- NADH (p-hydroxymercuribenzoate causes the appearance of an FAD-requirement for inactivation by NADH of FMNH2-nitrate reductase); Spinacia oleracea [Castillo 1976]
- NADPH (nitrate protects); Spinacia oleracea [Palacian 1974]
- NaN3 (0.1 mM, complete inhibition); Emiliania huxleyi [Iwamoto 2003]
- NEM; Chlorella sp., Spinacia oleracea [Trimboli 1996]
- NEM (inhibition of full and NADH-utilizing partial activities); Neopyropia yezoensis [Nakamura 1993]
- NH4+; Glyceria maxima, Phragmites australis [Munzarova 2006]
- Ni2+ (up to 0.1 mM, not inhibitory, 1 mM, 20% residual activity); Aspergillus niger [Aiken 2003]
- nicotinamide (inhibition of the recombinant FAD domain); Spinacia oleracea [Quinn 1996]
- nitrite; Chlorella sp. [Solomonson 1972]
- nitrite (competitive towards nitrate); Cucurbita pepo, Zea mays [Campbell 1978]
- nitrite (product inhibition); Chlorella vulgaris [Howard 1981]
- NMN (inhibition of the recombinant FAD domain); Spinacia oleracea [Quinn 1996]
- NO2- (10 mM, 65% inhibition); Hordeum vulgare [Oji 1985]
- O-Methoxylamine; Spinacia oleracea [Jawali 1984]
- o-phenanthroline (1 mM, complete inhibition); Emiliania huxleyi [Iwamoto 2003]
- p-chloromercuribenzoic acid (0.01 mM, complete inhibition); Emiliania huxleyi [Iwamoto 2003]
- p-hydroxymercuribenzoate; Cucurbita pepo, Thalassiosira pseudonana [Campbell 1978, Smarrelli 1980]
- p-hydroxymercuribenzoate (dissapearance of NADH-diaphorase activity); Spinacia oleracea [Castillo 1976]
- p-hydroxymercuribenzoate (inactivation of NADH:nitrate reductase activity, no loss of bromphenol blue: nitrate reductase activity); Cucurbita sp. [Campbell 1986]
- p-hydroxymercuribenzoate (inhibition of full and NADH-utilizing partial activities); Neopyropia yezoensis [Nakamura 1993]
- Pb2+ (0.002 mM, 60% inhibition, 10 mM EDTA protects up to 0.1 mM metal concentration); Aspergillus niger [Aiken 2003]
- Pb2+ (less potent inhibitor, effect cannot reversed by EDTA); Cucurbita maxima [Smarrelli 1983]
- PCMB; Zea mays, Chlorella sp. [Wallace 1975, Trimboli 1996]
- PCMB (inactivation is concentration independent); Spinacia oleracea [Trimboli 1996]
- phosphate (25 mM, increases activity with a nitrate concentration of 2 mM, decreases activity with a nitrate concentration of 0.1 mM); Hordeum vulgare [Oji 1987]
- potassium ferricyanide (preincubation with potassium ferricyanide inactivates nitrate reductase); Triticum aestivum [Datta 1983]
- pyridoxal 5'-phosphate; Chlorella sp. [Solomonson 1972]
- pyridoxal 5'-phosphate (uncompetitive with nitrate); Hordeum vulgare [Oji 1985]
- sodium nitroprusside (a NO donor); Agarophyton chilense [Chow 2013]
- thiocyanate; Chlorella sp. [Solomonson 1972]
- thiocyanate (dead-end inhibition); Chlorella vulgaris [Howard 1981]
- VO3- (1 mM, strong inhibition); Hordeum vulgare [Oji 1985]
- Zn (after 24 h activity is reduced by 11%, 19% and 21% at 1 mM, 10 mM and 100 mM of Cr, respectively); Polytrichum commune [Panda 2005]
- Zn2+ (0.004 mM, 60% inhibition, 10 mM EDTA protects up to 0.1 mM metal concentration); Aspergillus niger [Aiken 2003]
- Zn2+ (1 mM, strong inhibition); Hordeum vulgare [Oji 1985]
- Zn2+ (potent inhibitor, inhibition can be abolished by prior chelation of the metal by EDTA); Cucurbita maxima [Smarrelli 1983]

Ki:
- 0.0000015 mM for 14-3-3B protein (in the presence of 5 mM Mg2+); Hordeum vulgare [Sinnige 2005]
- 0.0000017 mM for 14-3-3B protein (in the presence of 5 mM Ca2+); Hordeum vulgare [Sinnige 2005]
- 0.0000049 mM for mutant G216S of 14-3-3A protein (in the presence of 5 mM Ca2+); Hordeum vulgare [Sinnige 2005]
- 0.0000054 mM for mutant G216S of 14-3-3A protein (in the presence of 5 mM Mg2+); Hordeum vulgare [Sinnige 2005]
- 0.00006 mM for 14-3-3 protein isoform omega (22°C, pH not specified in the publication); Arabidopsis thaliana [Lambeck 2010]
- 0.00008 mM for 14-3-3 protein isoform lambda (22°C, pH not specified in the publication); Arabidopsis thaliana [Lambeck 2010]
- 0.00014 mM for 14-3-3 protein isoform kappa (22°C, pH not specified in the publication); Arabidopsis thaliana [Lambeck 2010]
- 0.00023 mM for 14-3-3 protein isoform ni (22°C, pH not specified in the publication); Arabidopsis thaliana [Lambeck 2010]
- 0.00031 mM for 14-3-3 protein isoform phi (22°C, pH not specified in the publication); Arabidopsis thaliana [Lambeck 2010]
- 0.00034 mM for 14-3-3 protein isoform chi (22°C, pH not specified in the publication); Arabidopsis thaliana [Lambeck 2010]
- 0.00076 mM for 14-3-3 protein isoform theta (22°C, pH not specified in the publication); Arabidopsis thaliana [Lambeck 2010]
- 0.013 mM for dicoumarol (nitrate reductase assay); Cucurbita pepo [Smarrelli 1979]
- 0.018 mM for Carbamoyl phosphate; Hordeum vulgare [Oji 1985]
- 0.12 mM for hydroxylamine; Ankistrodesmus braunii [Balanidin 1986]
- 0.176 mM for pyridoxal 5'-phosphate; Hordeum vulgare [Oji 1985]
- 0.2 mM for ADP (inhibition of the recombinant FAD domain); Spinacia oleracea [Quinn 1996]
- 0.2 mM for ADPribose (inhibition of the recombinant FAD domain); Spinacia oleracea [Quinn 1996]
- 0.3 mM for Bromophenol blue; Cucurbita sp. [Campbell 1986]
- 0.5 mM for NAD+ (recombinant flavin domain of nitrate reductase C240G mutant); Spinacia oleracea [Trimboli 1996]
- 0.6 mM for AMP (inhibition of the recombinant FAD domain); Spinacia oleracea [Quinn 1996]
- 0.8 mM for NAD+ (recombinant flavin domain of nitrate reductase C240A mutant); Spinacia oleracea [Trimboli 1996]
- 1.2 mM for NAD+ (recombinant flavin domain of nitrate reductase C240S mutant); Spinacia oleracea [Trimboli 1996]
- 1.36 mM for ADP; Hordeum vulgare [Oji 1985]
- 1.5 mM for NAD+ (recombinant flavin domain of nitrate reductase C54S mutant); Spinacia oleracea [Trimboli 1996]
- 1.9 mM for NAD+ (inhibition of the recombinant FAD domain); Spinacia oleracea [Quinn 1996]
- 1.9 mM for NAD+ (recombinant flavin domain of nitrate reductase wild-type and C17S mutant); Spinacia oleracea [Trimboli 1996]
- 122 mM for nicotinamide (inhibition of the recombinant FAD domain); Spinacia oleracea [Quinn 1996]
- 15 mM for Cl- (binding to the native enzyme); Spinacia oleracea [Barber 1989]
- 176 mM for Cl- (binding to the enzyme-NO3- complex); Spinacia oleracea [Barber 1989]
- 2 mM for NAD+ (recombinant flavin domain of nitrate reductase C62S mutant); Spinacia oleracea [Trimboli 1996]
- 23 mM for ferricyanide (inhibition of the recombinant FAD domain); Spinacia oleracea [Quinn 1996]
- 26 mM for adenine (inhibition of the recombinant FAD domain); Spinacia oleracea [Quinn 1996]
- 4.8 mM for adenosine (inhibition of the recombinant FAD domain); Spinacia oleracea [Quinn 1996]
- 62 mM for NMN (inhibition of the recombinant FAD domain); Spinacia oleracea [Quinn 1996]

KM:
- Km-values of the the C-terminal 268 residues corresponding to the flavin-containing domain, amplified and expressed in E. coli; Spinacia oleracea [Quinn 1996]
- 0.0026 mM for FAD; Auxenochlorella pyrenoidosa [Schloemer 1973]
- 0.0029 mM for NADH; Glycine max [Streit 1985]
- 0.003 mM for NADH; Zea mays [Campbell 1978]
- 0.0036 mM for NADH; Skeletonema costatum [Gao 1993]
- 0.0038 mM for NADH; Hordeum vulgare [Oji 1985]
- 0.004 mM for NADH (recombinant flavin domain of nitrate reductase C240A mutant); Spinacia oleracea [Trimboli 1996]
- 0.004 mM for NADH (wild-type recombinant enzyme); Arabidopsis thaliana [Su 1997]
- 0.006 mM for ferricytochrome c (ionic strength: 50 mM); Spinacia oleracea [Barber 1990]
- 0.006 mM for NADH (ionic strength: 200 mM); Spinacia oleracea [Barber 1990]
- 0.007 mM for NADH; Cucurbita pepo [Smarrelli 1979]
- 0.007 mM for NADH (ionic strength: 50 mM); Spinacia oleracea [Barber 1990]
- 0.008 mM for NADH; Thalassiosira pseudonana [Smarrelli 1980]
- 0.008 mM for nitrate (His-tagged molybdenum domain, 25°C, pH 7.6); Spinacia oleracea [Pollock 2002]
- 0.0081 mM for NADH; Glycine max [Jolly 1976]
- 0.01 mM for NADH; Auxenochlorella pyrenoidosa [Schloemer 1973]
- 0.011 mM for NADH (recombinant flavin domain of nitrate reductase C240G mutant); Spinacia oleracea [Trimboli 1996]
- 0.012 mM for NADH (wild-type recombinant flavin domain of nitrate reductase); Spinacia oleracea [Trimboli 1996]
- 0.012 mM for nitrate (GST-tagged molybdenum domain, 25°C, pH 7.6); Spinacia oleracea [Pollock 2002]
- 0.013 mM for nitrate (at ionic strength of 50 mM); Spinacia oleracea [Barber 1989, Barber 1990]
- 0.014 mM for NADH (recombinant flavin domain of nitrate reductase C240S mutant); Spinacia oleracea [Trimboli 1996]
- 0.015 mM for NADH (recombinant flavin domain of nitrate reductase C17S mutant); Spinacia oleracea [Trimboli 1996]
- 0.015 mM for NADH (recombinant flavin domain of nitrate reductase C54S mutant); Spinacia oleracea [Trimboli 1996]
- 0.015 mM for nitrate (wild-type recombinant enzyme); Arabidopsis thaliana [Su 1997]
- 0.016 mM for NADH (recombinant flavin domain of nitrate reductase C62S mutant); Spinacia oleracea [Trimboli 1996]
- 0.017 mM for NADH (recombinant FAD domain); Spinacia oleracea [Quinn 1996]
- 0.017 mM for nitrate (N-terminal plus C-terminal fragment, pH 7, 22°C); Arabidopsis thaliana [Mohn 2019]
- 0.018 mM for nitrate (at ionic strength of 200 mM); Spinacia oleracea [Barber 1989, Barber 1990]
- 0.021 mM for ferricyanide (ionic strength: 50 mM); Spinacia oleracea [Barber 1990]
- 0.023 mM for NADH; Neopyropia yezoensis [Nakamura 1993]
- 0.024 mM for NADH (recombinant flavin domain of nitrate reductase C240S mutant); Spinacia oleracea [Trimboli 1996]
- 0.026 mM for NADPH; Glycine max [Streit 1985]
- 0.027 mM for ferricyanide (wild-type recombinant flavin domain of nitrate reductase); Spinacia oleracea [Trimboli 1996]
- 0.029 mM for ferricytochrome c (ionic strength: 200 mM); Spinacia oleracea [Barber 1990]
- 0.033 mM for NADH; Triticum aestivum [Sherrard 1979]
- 0.034 mM for ferricyanide (recombinant FAD domain); Spinacia oleracea [Quinn 1996]
- 0.035 mM for ferricyanide (ionic strength: 200 mM); Spinacia oleracea [Barber 1990]
- 0.035 mM for NADH (pH 7.5, 30°C, membrane-bound isoform); Solanum lycopersicum [Lo Piero 2003]
- 0.035 mM for nitrate (N-terminal plus C-terminal fragment, pH 7, 22°C); Arabidopsis thaliana [Mohn 2019]
- 0.036 mM for ferricyanide (recombinant flavin domain of nitrate reductase C54S mutant); Spinacia oleracea [Trimboli 1996]
- 0.04 mM for NADH (pH 8.5, 25°C); Emiliania huxleyi [Iwamoto 2003]
- 0.04 mM for nitrate; Thalassiosira pseudonana [Smarrelli 1980]
- 0.045 mM for ferricyanide (recombinant flavin domain of nitrate reductase C17S mutant); Spinacia oleracea [Trimboli 1996]
- 0.048 mM for NADH (pH 7.5, 30°C, cytosolic isoform); Solanum lycopersicum [Lo Piero 2003]
- 0.05 mM for nitrate; Cucurbita maxima [Redinbaugh 1983]
- 0.052 mM for NADH (reaction with nitrate); Rhodobacter capsulatus [Blasco 1997]
- 0.053 mM for oxidized 2,6-dichlorophenolindophenol (ionic strength: 50 mM); Spinacia oleracea [Barber 1990]
- 0.056 mM for flavin hydroquinone (ionic strength: 50 mM or 200 mM); Spinacia oleracea [Barber 1990]
- 0.056 mM for oxidized 2,6-dichlorophenolindophenol (ionic strength: 200 mM); Spinacia oleracea [Barber 1990]
- 0.059 mM for NADH (recombinant flavin domain of nitrate reductase C62S mutant); Spinacia oleracea [Trimboli 1996]
- 0.06 mM for Bromophenol blue (at 10 mM nitrate); Cucurbita sp. [Campbell 1986]
- 0.064 mM for nitrate; Neopyropia yezoensis [Nakamura 1993]
- 0.067 mM for NADH (reaction with 2,6-dichlorophenol indophenol); Rhodobacter capsulatus [Blasco 1997]
- 0.07 mM for nitrate; Zea mays [Campbell 1978]
- 0.09 mM for nitrate (in presence of 25 mM phosphate); Hordeum vulgare [Oji 1987]
- 0.093 mM for nitrate (in 5 mM phosphate buffer); Spinacia oleracea [Barber 1989]
- 0.096 mM for nitrate (reaction with NADH); Rhodobacter capsulatus [Blasco 1997]
- 0.104 mM for nitrate (pH 8.5, 25°C); Emiliania huxleyi [Iwamoto 2003]
- 0.11 mM for nitrate; Glycine max [Jolly 1976]
- 0.13 mM for nitrate (reaction with methyl viologen); Rhodobacter capsulatus [Blasco 1997]
- 0.13 mM for oxidized 2,6-dichlorophenolindophenol; Chlorella sp. [Solomonson 1972]
- 0.14 mM for nitrate (without phosphate); Hordeum vulgare [Oji 1987]
- 0.15 mM for nitrate; Spinacia oleracea [Maldonado 1978]
- 0.16 mM for nitrate; Glycine max [Kanayama 1999]
- 0.19 mM for nitrate (reaction with NADH); Glycine max [Streit 1985]
- 0.197 mM for nitrate (22°C, pH not specified in the publication); Arabidopsis thaliana [Lambeck 2010]
- 0.221 mM for ClO3- (ionic strength: 50 mM); Spinacia oleracea [Barber 1990]
- 0.23 mM for nitrate; Auxenochlorella pyrenoidosa [Schloemer 1973]

References:
[Streit 1985] Streit, L.; Nelson, R.S.; Harper, J.E. Nitrate reductases from wild-type and nr1-mutant soybean (Glycine max L. merr.) leaves (1985), Plant Physiol., 78, 80-84.
[Howard 1981] Howard, W.D.; Solomonson, L.P. Kinetic mechanism of assimilatory NADH:nitrate reductase from Chlorella (1981), J. Biol. Chem., 256, 12725-12730.
[De La Rosa 1981] De La Rosa, F.F.; Palacian, E. Spinach nitrate reductase. Kinetic studies of NADH-diaphorase (1981), Plant Sci. Lett., 21, 1-8.
[Smarrelli 1979] Smarrelli, J.; Campbell, W.H. NADH dehydrogenase activity of higher plant nitrate reductase (NADH) (1979), Plant Sci. Lett., 16, 139-147.
[Sherrard 1979] Sherrard, J.H.; Dalling, M.J. In vitro stability of nitrate reductase from wheat leaves (1979), Plant Physiol., 63, 346-353.
[Maldonado 1978] Maldonado, J.M.; Notton, B.A.; Hewitt, E.J. Inhibitory effects of ferrocytochrome c on NADH-nitrate reductase activity of spinach (Spinacia oleracea L.) (1978), Plant Sci. Lett., 13, 143-150.
[Jolly 1978] Jolly, S.O.; Tolbert, N.E. NADH-nitrate reductase inhibitor from soybean leaves (1978), Plant Physiol., 62, 197-203.
[Campbell 1978] Campbell, W.H.; Smarrelli, J. Purification and kinetics of higher plant NADH:nitrate reductase (1978), Plant Physiol., 61, 611-616.
[Kadam 1974] Kadam, S.S.; Gandhi, A.P.; Sawhney, S.K.; Naik, M.S. Inhibitor of nitrate reductase in the roots of rice seedlings and its effect on the enzyme activity in the presence of NADH (1974), Biochim. Biophys. Acta, 350, 162-170.
[Solomonson 1972] Solomonson, L.P.; Vennesland, B. Properties of a nitrate reductase of Chlorella (1972), Biochim. Biophys. Acta, 267, 544-557.
[Smarrelli 1983] Smarrelli, J.; Campbell, W.H. Heavy metal inactivation and chelator stimulation of higher plant nitrate reductase (1983), Biochim. Biophys. Acta, 742, 435-445.
[Jawali 1983] Jawali, N.; Sane, P.V. Mechanism of reactivation of cyanide-inactivated nitrate reductase by flavins in light (1983), FEBS Lett., 158, 213-216.
[Redinbaugh 1983] Redinbaugh, M.G.; Campbell, W.H. Reduction of ferric citrate catalyzed by NADH:nitrate reductase (1983), Biochem. Biophys. Res. Commun., 114, 1182-1188.
[Datta 1983] Datta, N.; Rao, L.V.M.; Guha-Mukherjee, S.; Sopory, S.K. Activation and stabilization of nitrate reductase by NADH in wheat and maize (1983), Phytochemistry, 22, 821-824.
[Barber 1989] Barber, M.J.; Notton, B.A.; Kay, C.J.; Solomonson, L.P. Chloride inhibition of spinach nitrate reductase (1989), Plant Physiol., 90, 70-94.
[Balanidin 1986] Balanidin, T.; Fernandez, V.M.; Aparicio, P.J. Characterization of the reversible inactivation of Ankistrodesmus braunii nitrate reductase by hydroxylamine (1986), Plant Physiol., 82, 65-70.
[Jawali 1984] Jawali, N.; Sane, P.V. Inhibition of the nitrate reductase complex from spinach by oxylamines (1984), Phytochemistry, 23, 225-228.
[Aryan 1984] Aryan, A.P.; Wallace, W.; Nicholas, D.J.D. Effects of NADH and thiol compounds on wheat leaf nitrate reductase (1984), Phytochemistry, 23, 719-721.
[Smarrelli 1980] Smarrelli, J.; Campbell, W.H. Activation of Thalassiosira pseudonana NADH: nitrate reductase (1980), Phytochemistry, 19, 1601-1605.
[Echevarria 1984] Echevarria, C.; Maurino, S.G.; Maldonado, J.M. Reversible inactivation of maize leaf nitrate reductase (1984), Phytochemistry, 23, 2155-2158.
[Aryan 1985] Aryan, A.P.; Wallace, W. Reversible inactivation of wheat leaf nitrate reductase by NADH, involving superoxide ions generated by the oxidation of thiols and FAD (1985), Biochim. Biophys. Acta, 827, 215-220.
[Barber 1990] Barber, M.J.; Notton, B.A. Spinach nitrate reductase (1990), Plant Physiol., 93, 537-540.
[Oji 1987] Oji, Y.; Ryoma, Y.; Wakiuchi, N.; Okamoto, S. Effect of inorganic orthophosphate on in vitro activity of NADH-nitrate reductase isolated from 2-row barley leaves (1987), Plant Physiol., 83, 472-474.
[Campbell 1986] Campbell, W.H. Properties of bromophenol blue as an electron donor for higher plant NADH:nitrate reductase (1986), Plant Physiol., 82, 729-732.
[Leong 1980] Leong, C.C.; Shen, T.C. Nitrate reductase inhibitor of rice plants (1980), Biochim. Biophys. Acta, 612, 245-252.
[Maldonado 1982] Maldonado, J.M.; Notton, B.A.; Hewitt, E.J. The reactivation of nitrate reductase from spinach (Spinacea oleracea L.) inactivated by NADH and cyanide: effects of peroxidase and associated systems (1982), Planta, 156, 289-294.
[Aryan 1983] Aryan, A.P.; Batt, R.G.; Wallace, W. The reactivation of nitrate reductase from spinach (Spinacia oleracea L.) Inactivated by NADH and cyanide: effects of peroxidase and associated systems (1983), Plant Physiol., 71, 582-587.
[Palacian 1974] Palacian, E.; De La Rosa, F.; Castillo, F.; Gomez-Moreno, C. Nitrate reductase from Spinacia oleracea. Reversible inactivation by NAD(P)H and by thiols (1974), Arch. Biochem. Biophys., 161, 441-447.
[Wallace 1975] Wallace, W. Effects of a nitrate reductase inactivating enzyme and NAD(P)H on the nitrate reductase from higher plants and Neurospora (1975), Biochim. Biophys. Acta, 377, 239-250.
[Billard 1982] Billard, J.P.; Boucaud, J. Effect of sodium chloride on the nitrate reductase of Suaeda maritima var. macrocarpa (1982), Phytochemistry, 21, 1225-1228.
[Leong 1982] Leong, C.C.; Shen, T.C. Action kinetics of the inhibition of nitrate reductase of rice plants (1982), Biochim. Biophys. Acta, 703, 129-133.
[Schloemer 1973] Schloemer, R.H.; Garrett, R.H. Partial purification of the NADH-nitrate reductase complex from Chlorella pyrenoidosa (1973), Plant Physiol., 51, 591-593.
[Castillo 1976] Castillo, F.; De La Rosa, F.F.; Calero, F.; Palacian, E. Nitrate reductase from Spinacia oleracea. FAD and the inactivation by NAD (P) H (1976), Biochem. Biophys. Res. Commun., 69, 277-284.
[Oji 1985] Oji, Y.; Mamano, T.; Ryoma, Y.; Miki, Y.; Okamoto, S. Purification and characterization of NADH-nitrate reductase from leaves of 2-row barley, and its activity as affected by some metabolites (1985), J. Plant Physiol., 119, 247-256.
[Jolly 1976] Jolly, S.O.; Campbell, W.; Tolbert, N.E. NADPH- and NADH-nitrate reductases from soybean leaves (1976), Arch. Biochem. Biophys., 174, 431-439.
[Blasco 1997] Blasco, R.; Castillo, F.; Martinez-Luque, M. The assimilatory nitrate reductase from the phototrophic bacterium, Rhodobacter capsulatus E1F1, is a flavoprotein (1997), FEBS Lett., 414, 45-49.
[Lim 2001] Lim, B.S.; Holm, R.H. Bis(Dithiolene)molybdenum Analogues Relevant to the DMSO Reductase Enzyme Family: Synthesis, Structures, and Oxygen Atom Transfer Reactions and Kinetics (2001), J. Am. Chem. Soc., 123, 1920-1930.
[Trimboli 1996] Trimboli, A.J.; Quinn, G.B.; Smith, E.T.; Barber, M.J. Thiol modification and site directed mutagenesis of the flavin domain of spinach NADH:nitrate reductase (1996), Arch. Biochem. Biophys., 331, 117-126.
[Quinn 1996] Quinn, G.B.; Trimboli, A.J.; Prosser, I.M.; Barber, M.J. Spectroscopic and kinetic properties of a recombinant form of the flavin domain of spinach NADH:nitrate reductase (1996), Arch. Biochem. Biophys., 327, 151-160.
[Kanayama 1999] Kanayama, Y.; Kimura, K.; Nakamura, Y.; Ike, T. Purification and characterization of nitrate reductase from nodule cytosol of soybean plants (1999), Physiol. Plant., 105, 396-401.
[Nakamura 1993] Nakamura, Y.; Ikawa, T. Purification and properties of NADH: nitrate reductase from the red alga Porphyra yezoensis (1993), Plant Cell Physiol., 34, 1239-1249.
[Su 1997] Su, W.; Mertens, J.A.; Kanamaru, K.; Campbell, W.H.; Crawford, N.M. Analysis of wild-type and mutant plant nitrate reductase expressed in the methylotrophic yeast Pichia pastoris (1997), Plant Physiol., 115, 1135-1143.
[Gao 1993] Gao, Y.; Smith, G.J.; Albert, R.S. Nitrate reductase from the marine diatom Skeletonema costatum. Biochemical and immunological characterization (1993), Plant Physiol., 103, 1437-1445.
[Aiken 2003] Aiken, A.M.; Peyton, B.M.; Apel, W.A.; Petersen, J.N. Heavy metal-induced inhibition of Aspergillus niger nitrate reductase: applications for rapid contaminant detection in aqueous samples (2003), Anal. Chim. Acta, 480, 131-142.
[Pollock 2002] Pollock, V.V.; Conover, R.C.; Johnson, M.K.; Barber, M.J. Bacterial expression of the molybdenum domain of assimilatory nitrate reductase: production of both the functional molybdenum-containing domain and the nonfunctional tungsten analog (2002), Arch. Biochem. Biophys., 403, 237-248.
[Navarro 2003] Navarro, F.J.; Perdomo, G.; Tejera, P.; Medina, B.; Machin, F.; Guillen, R.M.; Lancha, A.; Siverio, J.M. The role of nitrate reductase in the regulation of the nitrate assimilation pathway in the yeast Hansenula polymorpha (2003), FEMS Yeast Res., 4, 149-155.
[Iwamoto 2003] Iwamoto, K.; Shiraiwa, Y. Characterization of NADH: nitrate reductase from the coccolithophorid Emiliania huxleyi (Lohman) Hay & Mohler (Haptophyceae) (2003), Mar. Biotechnol., 5, 20-26.
[Lo Piero 2003] Lo Piero, A.R.; Cultrone, A.; Monachello, D.; Petrone, G. Different kinetic and regulatory properties of soluble and membrane-bound nitrate reductases in tomato leaves (2003), Plant Sci., 165, 139-145.
[Tsai 2003] Tsai, C.B.; Kaiser, W.M.; Kaldenhoff, R. Molecular cloning and characterization of nitrate reductase from Ricinus communis L. heterologously expressed in Pichia pastoris (2003), Planta, 217, 962-970.
[Reda 2006] Reda, M.; Klobus, G. Modifications of the activity of nitrate reductase from cucumber roots (2006), Biol. Plant., 50, 42-47.
[Panda 2005] Panda, S.K.; Choudhury, S. Changes in nitrate reductase activity and oxidative stress response in the moss Polytrichum commune subjected to chromium, copper and zinc phytotoxicity (2005), Braz. J. Plant Physiol., 17, 191-197.
[Munzarova 2006] Munzarova, E.; Lorenzen, B.; Brix, H.; Vojtiskova, L.; Votrubova, O. Effect of NH4+/NO3- availability on nitrate reductase activity and nitrogen accumulation in wetland helophytes Phragmites australis and Glyceria maxima (2006), Environ. Exp. Bot., 55, 49-60.
[Carillo 2005] Carillo, P.; Mastrolonardo, G.; Nacca, F.; Fuggi, A. Nitrate reductase in durum wheat seedlings as affected by nitrate nutrition and salinity (2005), Funct. Plant Biol., 32, 209-219.
[Fan 2006] Fan, X.; Gordon-Weeks, R.; Shen, Q.; Miller, A.J. Glutamine transport and feedback regulation of nitrate reductase activity in barley roots leads to changes in cytosolic nitrate pools (2006), J. Exp. Bot., 57, 1333-1340.
[Nathawat 2005] Nathawat, N.S.; Kuhad, M.S.; Goswami, C.L.; Patel, A.L.; Kumar, R. Nitrogen-metabolizing enzymes: Effect of nitrogen sources and saline irrigation (2005), J. Plant Nutr., 28, 1089-1101.
[Sohaskey 2005] Sohaskey, C.D. Regulation of nitrate reductase activity in Mycobacterium tuberculosis by oxygen and nitric oxide (2005), Microbiology, 151, 3803-3810.
[Sinnige 2005] Sinnige, M.P.; Roobeek, I.; Bunney, T.D.; Visser, A.J.; Mol, J.N.; de Boer, A.H. Single amino acid variation in barley 14-3-3 proteins leads to functional isoform specificity in the regulation of nitrate reductase (2005), Plant J., 44, 1001-1009.
[Debouba 2006] Debouba, M.; Gouia, H.; Valadier, M.H.; Ghorbel, M.H.; Suzuki, A. Salinity-induced tissue-specific diurnal changes in nitrogen assimilatory enzymes in tomato seedlings grown under high or low nitrate medium (2006), Plant Physiol. Biochem., 44, 409-419.
[Provan 2006] Provan, F.; Haavik, J.; Lillo, C. The regulatory phosphorylated serine in full-length nitrate reductase is necessary for optimal binding to a 14-3-3 protein (2006), Plant Sci., 170, 394-398.
[Lambeck 2010] Lambeck, I.; Chi, J.C.; Krizowski, S.; Mueller, S.; Mehlmer, N.; Teige, M.; Fischer, K.; Schwarz, G. Kinetic analysis of 14-3-3-inhibited Arabidopsis thaliana nitrate reductase (2010), Biochemistry, 49, 8177-8186.
[Nemie-Feyissa 2013] Nemie-Feyissa, D.; Krolicka, A.; F?rland, N.; Hansen, M.; Heidari, B.; Lillo, C. Post-translational control of nitrate reductase activity responding to light and photosynthesis evolved already in the early vascular plants (2013), J. Plant Physiol., 170, 662-667.
[Llamas 2017] Llamas, A.; Chamizo-Ampudia, A.; Tejada-Jimenez, M.; Galvan, A.; Fernandez, E. The molybdenum cofactor enzyme mARC moonlighting or promiscuous enzyme? (2017), Biofactors, 43, 486-494 .
[Chow 2013] Chow, F.; Pedersen, M.; Oliveira, M. Modulation of nitrate reductase activity by photosynthetic electron transport chain and nitric oxide balance in the red macroalga Gracilaria chilensis (Gracilariales, Rhodophyta) (2013), J. Appl. Phycol., 25, 1847-1853 .
[Mohn 2019] Mohn, M.A.; Thaqi, B.; Fischer-Schrader, K. Isoform-specific NO synthesis by Arabidopsis thaliana nitrate reductase (2019), Plants (Basel), 8, 67 .